# hsa-miR-302c-5p
Organism: Homo sapiens
Identifier: MIMAT0000716

Regulation collected from pathway and interaction resources:
POU5F1 (POU domain, class 5, transcription factor 1) induces transcription of hsa-miR-302c-5p [ENCODE, TransmiR; PMID 18710938, 18725401, 21151097]
SOX2 (Transcription factor SOX-2) induces transcription of hsa-miR-302c-5p [TransmiR; PMID 18710938, 18725401]
JMJD1C (Jumonji domain-containing protein 1C) induces transcription of hsa-miR-302c-5p [TransmiR; PMID 24318875]
NANOG (Homeobox protein NANOG) induces transcription of hsa-miR-302c-5p [TransmiR; PMID 24040406]
PTEN (Phosphatidylinositol 3,4,5-trisphosphate 3-phosphatase and dual-specificity protein phosphatase PTEN) induces transcription of hsa-miR-302c-5p [TransmiR; PMID 20388916]
SMAD1 (SMAD family member 1) represses transcription of hsa-miR-302c-5p [TransmiR; PMID 22988237]
SMAD4 (SMAD family member 4) represses transcription of hsa-miR-302c-5p [TransmiR; PMID 22988237]
ZFP42 (Zinc finger protein 42 homolog) induces transcription of hsa-miR-302c-5p [TransmiR; PMID 18725401]